# Terpenoid backbone biosynthesis (pae00900)

Organism: Pseudomonas aeruginosa PAO1
Source: PAMDB

## Reactions of these enzymes among the pathway's metabolites
1. D-Glyceraldehyde 3-phosphate + Pyruvic acid + Hydrogen ion => 1-Deoxy-D-xylulose 5-phosphate + Carbon dioxide; enzyme: 1-deoxy-D-xylulose-5-phosphate synthase (dxs)
2. 4-(cytidine 5'-diphospho)-2-C-methyl-D-erythritol + Adenosine triphosphate + 4-(Cytidine 5'-diphospho)-2-C-methyl-D-erythritol => Adenosine diphosphate + Hydrogen ion + 2-phospho-4-(cytidine 5'-diphospho)-2-C-methyl-D-erythritol + ADP + 2-Phospho-4-(cytidine 5'-diphospho)-2-C-methyl-D-erythritol; enzyme: 4-diphosphocytidyl-2-C-methyl-D-erythritol kinase (ispE)
3. 2-phospho-4-(cytidine 5'-diphospho)-2-C-methyl-D-erythritol + 2-Phospho-4-(cytidine 5'-diphospho)-2-C-methyl-D-erythritol => Cytidine monophosphate + 2-C-Methyl-D-erythritol-2,4-cyclodiphosphate; enzyme: 2-C-methyl-D-erythritol 2,4-cyclodiphosphate synthase (ispF)
4. Dimethylallylpyrophosphate + Isopentenyl pyrophosphate => Pyrophosphate + Geranyl-PP; enzyme: Geranyltranstransferase (ispA)
5. Geranyl-PP + Isopentenyl pyrophosphate => Pyrophosphate + Farnesyl pyrophosphate; enzyme: Geranyltranstransferase (ispA)
6. Farnesyl pyrophosphate + 5 Isopentenyl pyrophosphate => 5 Pyrophosphate + Octaprenyl diphosphate; enzyme: Octaprenyl-diphosphate synthase (ispB)

## Proteins
1-deoxy-D-xylulose 5-phosphate reductoisomerase (dxr, PA3650); 1-deoxy-D-xylulose-5-phosphate synthase (dxs, PA4044); 2-C-methyl-D-erythritol 2,4-cyclodiphosphate synthase (ispF, PA3627); 4-diphosphocytidyl-2-C-methyl-D-erythritol kinase (ispE, PA4669); 4-hydroxy-3-methylbut-2-en-1-yl diphosphate synthase (ispG, PA3803); 4-hydroxy-3-methylbut-2-enyl diphosphate reductase (ispH, PA4557); Acetyl-CoA acetyltransferase (atoB, PA2001); Geranyltranstransferase (ispA, PA4043); Octaprenyl-diphosphate synthase (ispB, PA4569); Undecaprenyl pyrophosphate synthase (uppS, PA3652)

## Metabolites
1-Deoxy-D-xylulose 5-phosphate; 1-Hydroxy-2-methyl-2-butenyl 4-diphosphate; 2-C-Methyl-D-erythritol-2,4-cyclodiphosphate; 2-C-Methyl-D-erythritol-4-phosphate; 2-Phospho-4-(cytidine 5'-diphospho)-2-C-methyl-D-erythritol; 4-(Cytidine 5'-diphospho)-2-C-methyl-D-erythritol; ADP; Acetoacetyl-CoA; Acetyl-CoA; Adenosine triphosphate; Carbon dioxide; Coenzyme A; Cytidine monophosphate; Cytidine triphosphate; D-Glyceraldehyde 3-phosphate; Dimethylallylpyrophosphate; Farnesyl pyrophosphate; Geranyl diphosphate; Geranyl-PP; Hydrogen ion; Isopentenyl pyrophosphate; NAD; NADH; NADP; NADPH; Octaprenyl diphosphate; Pyrophosphate; Pyruvic acid; Undecaprenyl diphosphate; Water